Reaction: a reduced two electron carrier + 3-phenylpyruvate = (R)-3-phenyllactate + Acceptor
Not balanced or not checked.
Compounds:
- a reduced two electron carrier (MNXM36; metacycM:Donor-H2), H4*, charge 0, SMILES [H][*]([H])([H])[H]
- 3-phenylpyruvate (MNXM730221; chebi:18005), C9H7O3, charge -1, SMILES O=C([O-])C(=O)CC1=CC=CC=C1
- (R)-3-phenyllactate (MNXM726662; chebi:11009), C9H9O3, charge -1, SMILES O=C([O-])[C@H](O)CC1=CC=CC=C1
- Acceptor (MNXM8975; keggC:C00028)

The same reaction in each source database:
- ModelSEED: Phenylpyruvate + Donor-H2 = PLCT + Acceptor

Names: phenylpyruvate reductase; RXN-10816.c

Source identifiers: ModelSEED rxn21135
MetaNetX MNXR175840
